Pathway figure: Time-course RNA-seq analysis reveals stage-specific and melatonin-triggered gene expression patterns during the hair follicle growth cycle in Capra hircus
Paper: Time-course RNA-seq analysis reveals stage-specific and melatonin-triggered gene expression patterns during the hair follicle growth cycle in Capra hircus. Chun Li, et al. BMC Genomics. 2022;23:140. PMC8848980, F6
Candidate Homo sapiens genes, from OCR of the figure and alias matching: KRT25, KRT71, HOXC13, FOXN1, DLX3, PTCH2, PTCH1, FOXE1, LEF1, FZD10, FREM2, FREM1, FRAS1, COL1A1, COL6A3, THBS3, LYN, BTK, SFRP2, NOTUM, PIK3CG, CD40LG, LTB, VAV1, RAC2

Caption: The putative pathway regulation model of the hair follicle growth cycle triggered by melatonin. The signal pathways related to cashmere shedding are marked with dotted line boxes, and the other solid line boxes mark the signal pathways which may promote the hair follicle development
